Menaquinone biosynthesis in Sorangium cellulosum (strain So ce56) (Polyangium cellulosum (strain So ce56))

Class: Quinol/quinone metabolism

Member: 2-succinyl-5-enolpyruvyl-6-hydroxy-3-cyclohexene-1-carboxylate synthase, gene menD (sce3012), UniProt A9GFL5, EC 2.2.1.9
  isochorismate + 2-oxoglutarate + H(+) = 5-enolpyruvoyl-6-hydroxy-2-succinyl-cyclohex-3-ene-1-carboxylate + CO2 [RHEA:25593]
  Cofactors: Mg(2+), Mn(2+), thiamine diphosphate
  Function: Catalyzes the thiamine diphosphate-dependent decarboxylation of 2-oxoglutarate and the subsequent addition of the resulting succinic semialdehyde-thiamine pyrophosphate anion to isochorismate to yield 2-succinyl-5-enolpyruvyl-6-hydroxy-3-cyclohexene-1-carboxylate (SEPHCHC).
  Evidence for the pathway: by sequence model
